ent-copalyl diphosphate + H2O = (-)-ent-copalol + diphosphate
Rhea reaction RHEA:40019

Left side:
- ent-copalyl diphosphate [5β,9α,10α-labda-8(20),13-dien-15-yl diphosphate(3−)]: CHEBI:58553; formula C20H33O7P2, charge -3; SMILES C=C1CC[C@@H]2C(C)(C)CCC[C@@]2(C)[C@@H]1CC/C(C)=C/COP(=O)([O-])OP(=O)([O-])[O-]
- H2O [water]: CHEBI:15377; formula H2O, charge 0; SMILES O
Right side:
- (-)-ent-copalol [(−)-ent-copalol]: CHEBI:76950; formula C20H34O, charge 0; SMILES C=C1CC[C@@H]2C(C)(C)CCC[C@@]2(C)[C@@H]1CC/C(C)=C/CO
- diphosphate [diphosphate(3−)]: CHEBI:33019; formula HO7P2, charge -3; SMILES O=P([O-])([O-])OP(=O)([O-])O
Reaction SMILES (left to right): [H][C@]12CCC(=C)[C@@H](CC/C(C)=C/COP(=O)([O-])OP(=O)([O-])[O-])[C@]1(C)CCCC2(C)C.[H]O[H]>>[H][C@@]1(CC/C(C)=C/CO)C(=C)CC[C@]2([H])C(C)(C)CCC[C@@]12C.O=P([O-])([O-])OP(=O)([O-])O
Status: approved, chemically balanced.
Cross-references: MetaCyc RXN-12995

Enzymes curated in Swiss-Prot (1 proteins, 1 organisms):
- Mycobacterium tuberculosis (strain ATCC 25618 / H37Rv): Rv3378c, Tuberculosinyl adenosine transferase (P9WJ61; experimental; PMID:21290071)

Literature: PMID:21290071
